MNXR177307: RXN-8753.c

Reaction: 7H-purine (MNXM1102325) + H2O (WATER) = 8-Hydroxypurine (MNXM731241)
Not balanced or not checked.
Compounds:
- 7H-purine (MNXM1102325; chebi:17258), C5H4N4, charge 0, SMILES C1=NC=NC2=C1NC=N2
- H2O (WATER; mnx:WATER), H2O, charge 0, SMILES [H]O[H]
- 8-Hydroxypurine (MNXM731241; chebi:179178), C5H4N4O, charge 0, SMILES O=C1NC2=C(N=CN=C2)N1

The same reaction in each source database:
- ModelSEED rxn25126 (RXN-8753.c): H2O + Purine = 2 H+ + 8-hydroxypurine
